D-altronate:NAD+ 3-oxidoreductase
KEGG reaction R02555

[Equation]
D-Altronate + NAD+ <=> D-Tagaturonate + NADH + H+

[Compounds]
  NAD+ (C00003, C21H28N7O14P2)
  NADH (C00004, C21H29N7O14P2)
  H+ (C00080, H)
  D-Tagaturonate (C00558, C6H10O7)
  D-Altronate (C00817, C6H12O7)

[Substrate-product pairs]
  NAD+ / NADH (RC00001)
  D-Tagaturonate / D-Altronate (RC00085)

[Pathways]
  Pentose and glucuronate interconversions (map00040)
  Metabolic pathways (map01100)
  Microbial metabolism in diverse environments (map01120)

[Modules]
  D-Galacturonate degradation (bacteria), D-galacturonate => pyruvate + D-glyceraldehyde-3P (M00631)

[Enzymes]
  tagaturonate reductase (EC 1.1.1.58)

[Orthologs]
  tagaturonate reductase (uxaB, K00041): E. coli uxaB

[Cross-references]
  RHEA: 17816
